Coenzyme A biosynthesis in Hamiltonella defensa subsp. Acyrthosiphon pisum (strain 5AT)

Class: Cofactor biosynthesis

Sub-pathway: CoA from (R)-pantothenate
Step 1 of 5: Pantothenate kinase, gene coaA (HDEF_1738), UniProt C4K6Z7, EC 2.7.1.33
  (R)-pantothenate + ATP = (R)-4'-phosphopantothenate + ADP + H(+) [RHEA:16373]
  Location: Cytoplasm
  Evidence for the pathway: by sequence model
Step 4 of 5: Phosphopantetheine adenylyltransferase, gene coaD (HDEF_1812), UniProt C4K764, EC 2.7.7.3
  (R)-4'-phosphopantetheine + ATP + H(+) = 3'-dephospho-CoA + diphosphate [RHEA:19801]
  Cofactors: Mg(2+)
  Location: Cytoplasm
  Function: Reversibly transfers an adenylyl group from ATP to 4'-phosphopantetheine, yielding dephospho-CoA (dPCoA) and pyrophosphate.
  Evidence for the pathway: by sequence model
